MNXR172834: aspartate kinase

Reaction: 4-Phospho-L-malate + ADP = (S)-malate + ATP
Not balanced or not checked.
Compounds:
- 4-Phospho-L-malate (MNXM1100183; sabiorkM:31071)
- ADP (MNXM40333; chebi:456216), C10H12N5O10P2, charge -3, SMILES NC1=NC=NC2=C1N=CN2[C@@H]1O[C@H](COP(=O)([O-])OP(=O)([O-])[O-])[C@@H](O)[C@H]1O
- (S)-malate (MNXM1107192; chebi:15589), C4H4O5, charge -2, SMILES O=C([O-])C[C@H](O)C(=O)[O-]
- ATP (MNXM3; chebi:30616), C10H12N5O13P3, charge -4, SMILES NC1=NC=NC2=C1N=CN2[C@@H]1O[C@H](COP(=O)([O-])OP(=O)([O-])OP(=O)([O-])[O-])[C@@H](O)[C@H]1O
EC numbers: 2.7.2.4 (aspartate kinase)

The same reaction in each source database:
- SABIO-RK 15049: ATP + L-Malate = ADP + 4-Phospho-L-malate
